Pathway figure: Model for regulation of BMSCs by the Nrf2/Keap1 pathway and disruption in diabetes
Paper: Dysregulation of Nrf2/Keap1 Redox Pathway in Diabetes Affects Multipotency of Stromal Cells. Piul S. Rabbani, et al. Diabetes. 2019 Jan;68(1):141-155. PMC6302538, F7
Text mining of the figure suggests these Homo sapiens genes: TFAP2A, KEAP1, SOX2

Caption: Model for regulation of BMSCs by the Nrf2/Keap1 pathway and disruption in diabetes. In steady state, activation of the Nrf2/Keap1 pathway preserves redox metabolism, multipotency, and associated features of BMSCs. Nrf2 drives transcription of antioxidants, metabolic modulators, and Sox2 to maintain low ROS in BMSCs and maintain multipotency. In diabetes, loss of Nrf2-driven transcription, and therefore high intracellular ROS, promotes expression of adipogenic genes and leads to commitment of BMSCs to an adipogenic fate.
